# TRAC
Organism: Homo sapiens
Identifier: P01848
Protein name: T cell receptor alpha chain constant

Regulation collected from pathway and interaction resources:
FOXP3 (Forkhead box protein P3) regulates transcription of TRAC [HTRIdb; PMID 20554955]
Binding partners, no direction known: TRBC1 [HINT, SPIKE; PMID 11060013, 11877480, 12429093, 12530975, 12796775, 16079912, 16186824, 16474394, 16520393, 16600963, 16962135, 17259989, 17334368, 19605354, 19698083, 20064448, 21081917, 21124993, 21964029, 23569211, 23698002, 23727893, 24759101, 25642819, 37100059]

Intercellular roles and location: cell surface, plasma membrane, plasma membrane transmembrane, receptor, transmembrane